Organism: Saccharomyces cerevisiae S288c
Source: YEASTRACT+
Targets: 1 genes: 0 with DNA binding evidence, 1 with expression evidence, 0 with both
Sign: positive means that the factor raises the gene's expression

lacZ - wt vs TF mutant (indirect evidence; Romero 2022, PMID 35323907). Strain BY4742. Condition: SD + 0.25 mM As(III) for 6 h. Genes positively regulated (1):
ARR3

RT-PCR - wt vs TF mutant (indirect evidence; Romero 2022, PMID 35323907). Strain BY4742. Condition: SD + 0.25 mM As(III) 30 min. Genes positively regulated (1):
ARR3

RT-PCR - wt vs TF mutant (indirect evidence; Romero 2022, PMID 35323907). Strain BY4742. Condition: SD + 0.25 mM As(III) 60 min. Genes positively regulated (1):
ARR3

Regulon: ETP1 regulon
Systematic name: YHL010C
Product: Etp1p
